FCGRT: innate immunity interactions
Curated in InnateDB. Organism: Homo sapiens.

- ELANE interacts with FCGRT (physical association). two hybrid, PMID 19506020
- FCGRT interacts with STAT1 (physical association; FCGRT dna). chromatin immunoprecipitation assays, epithelial cell, colonic adenocarcinoma cell line, PMID 18566411; electrophoretic mobility supershift assay, epithelial cell, colonic adenocarcinoma cell line, PMID 18566411